Cd68: innate immunity interactions
Curated in InnateDB. Organism: Mus musculus.

- Cd68 interacts with Irf8 (physical association; Cd68 dna). chromatin immunoprecipitation array, macrophage, ascites, PMID 21731497
- Sfpi1 interacts with Cd68 (physical association). chromatin immunoprecipitation assay, macrophage, peritoneal macrophage, PMID 15533720